Pathway figure: Sunitinib induced hepatotoxicity in L02 cells via ROS-MAPKs signaling pathway
Paper: Sunitinib induced hepatotoxicity in L02 cells via ROS-MAPKs signaling pathway. Ting-Li Tang, et al. Front Pharmacol. 2022;13:1002142. PMC9643779, F7
Possible Homo sapiens genes, matched automatically to the figure's text: XK, NLRP1, MAPK3, MAPK1, MAPK11, MAPK12, MAPK13, MAPK14, MAPK8, MAPK9, MAPK10, KMT2A, TXN, GABPA, NFE2L2, KEAP1, HMOX1, CRK, AIMP2, GRAP2, AHSA1, POLDIP2, MAF, MAFA, MAFB, MAFF, MAFG, MAFK

Caption: Proposed mechanism of Sunitinib-induced hepatotoxicity.
